NDUFA9: pathway-derived functional interactions
Reactome functional interaction network. Organism: Homo sapiens.

- NDUFA9 is acted on by [activation] COQ10A, COQ10B, DMAC1, DMAC2, LYRM2, NDUFAF8, PYURF.
- NDUFA9 is functionally linked, without direction, to [same complex, shared input] ACAD9, COA1, ECSIT, MT-ND1, MT-ND2, MT-ND3, MT-ND4, MT-ND5, MT-ND6, NDUFA1, NDUFA10, NDUFA11, NDUFA12, NDUFA13, NDUFA2, NDUFA3, NDUFA5, NDUFA6, NDUFA7, NDUFA8, NDUFAB1, NDUFAF1, NDUFAF2, NDUFAF3, NDUFAF4, NDUFAF5, NDUFAF6, NDUFAF7, NDUFB1, NDUFB10, NDUFB11, NDUFB2, NDUFB3, NDUFB4, NDUFB5, NDUFB6, NDUFB7, NDUFB8, NDUFB9, NDUFC1, NDUFC2, NDUFS1, NDUFS2, NDUFS3, NDUFS4, NDUFS5, NDUFS6, NDUFS7, NDUFS8, NDUFV1, NDUFV2, NDUFV3, TIMMDC1, TMEM126B, TMEM186.